Lsd-1, Lipid storage droplet-1 (Drosophila melanogaster)
========================================================

Lipid-related gene in the LIPID MAPS Proteome Database (LMP009027). Gene ID 42810. UniProt Q9VCI3.

Synonyms: CG10374; Dmel\CG10374; DmPLIN1; LSD-1; lsd1; Lsd1; Lsdp1; LSDP1; plin1; PLIN1
Map Location: 95B1-95B1
Function: Required for normal deposition of neutral lipids in the oocyte.
Similarity: Belongs to the perilipin family.
Subcellular Location: Cytoplasm . Lipid droplet . Note=Cytoplasmic and in lipid storage droplets of adipocytes of first instar larvae. Colocalizes with Lsd-2 on the surface of neutral lipid storage droplets in cells of fat bodies.
GO process: lipid particle organization (IMP); lipid storage (IEP); lipid transport (IEP); neurogenesis (IMP); positive regulation of triglyceride catabolic process (IDA); protein localization to lipid particle (IMP); regulation of lipid storage (IMP); triglyceride mobilization (IMP)
GO component: cytoplasm (IEA); lipid particle (IDA); protein-lipid complex (IDA)
Domains: Perilipin